Organism: Rickettsia rickettsii (strain Sheila Smith)

Member: D-alanine--D-alanine ligase, gene ddl (A1G_01910), UniProt A8GRC1, EC 6.3.2.4
  2 D-alanine + ATP = D-alanyl-D-alanine + ADP + phosphate + H(+) [RHEA:11224]
  Cofactors: Mg(2+), Mn(2+)
  Location: Cytoplasm
  Function: Cell wall formation.
  Evidence for the pathway: by sequence model
Member: Phospho-N-acetylmuramoyl-pentapeptide-transferase, gene mraY (A1G_05025), UniProt A8GSX5, EC 2.7.8.13
  UDP-N-acetyl-alpha-D-muramoyl-L-alanyl-gamma-D-glutamyl-meso-2,6-diaminopimeloyl-D-alanyl-D-alanine + di-trans,octa-cis-undecaprenyl phosphate = di-trans,octa-cis-undecaprenyl diphospho-N-acetyl-alpha-D-muramoyl-L-alanyl-D-glutamyl-meso-2,6-diaminopimeloyl-D-alanyl-D-alanine + UMP [RHEA:28386]
  Cofactors: Mg(2+)
  Location: Cell inner membrane; Multi-pass membrane protein
  Function: Catalyzes the initial step of the lipid cycle reactions in the biosynthesis of the cell wall peptidoglycan: transfers peptidoglycan precursor phospho-MurNAc-pentapeptide from UDP-MurNAc-pentapeptide onto the lipid carrier undecaprenyl phosphate, yielding undecaprenyl-pyrophosphoryl-MurNAc-pentapeptide, known as lipid I.
  Evidence for the pathway: by sequence model
Member: UDP-N-acetylglucosamine 1-carboxyvinyltransferase, gene murA (A1G_04875), UniProt A8GSV0, EC 2.5.1.7
  phosphoenolpyruvate + UDP-N-acetyl-alpha-D-glucosamine = UDP-N-acetyl-3-O-(1-carboxyvinyl)-alpha-D-glucosamine + phosphate [RHEA:18681]
  Location: Cytoplasm
  Function: Cell wall formation. Adds enolpyruvyl to UDP-N-acetylglucosamine.
  Evidence for the pathway: by sequence model
Member: UDP-N-acetylenolpyruvoylglucosamine reductase, gene murB (A1G_01905), UniProt A8GRC0, EC 1.3.1.98
  UDP-N-acetyl-alpha-D-muramate + NADP(+) = UDP-N-acetyl-3-O-(1-carboxyvinyl)-alpha-D-glucosamine + NADPH + H(+) [RHEA:12248]
  Cofactors: FAD
  Location: Cytoplasm
  Function: Cell wall formation.
  Evidence for the pathway: by sequence model
Member: UDP-N-acetylmuramate--L-alanine ligase, gene murC (A1G_01900), UniProt A8GRB9, EC 6.3.2.8
  UDP-N-acetyl-alpha-D-muramate + L-alanine + ATP = UDP-N-acetyl-alpha-D-muramoyl-L-alanine + ADP + phosphate + H(+) [RHEA:23372]
  Location: Cytoplasm
  Evidence for the pathway: by sequence model
Member: UDP-N-acetylglucosamine--N-acetylmuramyl-(pentapeptide) pyrophosphoryl-undecaprenol N-acetylglucosamine transferase, gene murG (A1G_03170), UniProt A8GRZ6, EC 2.4.1.227
  di-trans,octa-cis-undecaprenyl diphospho-N-acetyl-alpha-D-muramoyl-L-alanyl-D-glutamyl-meso-2,6-diaminopimeloyl-D-alanyl-D-alanine + UDP-N-acetyl-alpha-D-glucosamine = di-trans,octa-cis-undecaprenyl diphospho-[N-acetyl-alpha-D-glucosaminyl-(1->4)]-N-acetyl-alpha-D-muramoyl-L-alanyl-D-glutamyl-meso-2,6-diaminopimeloyl-D-alanyl-D-alanine + UDP + H(+) [RHEA:31227]
  Location: Cell inner membrane; Peripheral membrane protein; Cytoplasmic side
  Evidence for the pathway: by sequence model

Pathway: peptidoglycan biosynthesis (cell wall biogenesis) in Rickettsia rickettsii (strain Sheila Smith).
